Hyal2 (RGD:620321)
Organism: Rattus norvegicus
Type: Gene Ontology causal activity model
Gene products: Hyal2

Other statements:
- Hyal2 (located in membrane raft) [direct assay: PMID 21740893]